# AKNA (AT-hook transcription factor)

Organism: Homo sapiens
Source: CollecTRI
Content: signed transcription factor to target gene interactions collected from curated and text-mined resources

Activated targets (1):
- CD40 (CD40 molecule): ExTRI, GOA; PMID 11268217

Targets with no sign in the literature, counted as activated by default (1):
- CD40LG (CD40 ligand): ExTRI; PMID 11268217
